Pathway figure: Fibroblast growth factor 8 in cartilage development and disease
Paper: The role of fibroblast growth factor 8 in cartilage development and disease. Haoran Chen, et al. J Cell Mol Med. 2022 Feb;26(4):990-999. PMC8831980, F2
Automatic matches of the figure's words to Homo sapiens gene names (unchecked): FGF8, RAC1, CTNNB1, GRB2, MTOR, GAB1, APC
Automatic matches of the figure's words to Mus musculus gene names (unchecked): Fgf8, Rac1, ras, Ctnnb1, Grb2, Mtor, Gab1, Apc

Caption: FGF‐8‐related signalling pathway. (A) The binding of FGF‐8 molecules to FGFR activates a series of signalling pathways, such as PI3K/AKT, PLCγ/Ca2+, RAS/MAPK, MEK‐ERK and Wnt‐β‐catenin‐Axin2. (B) The MAPK‐ERK‐MEK pathway and Wnt signalling pathway induced by FGF‐8 signalling exert both promoting and inhibitory effects and jointly coordinate angiogenesis, tissue development and hormone regulation in the body. (C) The Wnt signalling pathway and JNK signalling pathway also interact through the activation of FGF‐8 signalling pathway
